Regulated entity: SPRED1
Type: protein
Organism: Homo sapiens
Identifier: Q7Z699
Protein name: Sprouty-related, EVH1 domain-containing protein 1

Curated causal relations that act on it:
EGFR (Epidermal growth factor receptor) down-regulates the activity of SPRED1 by phosphorylation at Ser105 (KFGLTFQsPADARAF).
  Evidence (PMID 32697994; Homo sapiens, HEK-293 cell): We show that oncogenic EGFR(L858R) signaling leads to the phosphorylation of SPRED1 on serine 105, disrupting the SPRED1-neurofibromin complex. The structural, biochemical, and biological results provide new mechanistic insights about how SPRED1 interacts with neurofibromin and regulates active KRAS levels in normal and pathologic conditions.

has-mir-126-3p (microRNA) represses the expression of SPRED1 by post transcriptional regulation.
  Evidence (PMID 26968021; Homo sapiens): The results suggest that miR-126a-3p could directly bind and inhibit the expression of SPRED1.

hsa-miR-31-5p (microRNA) represses the expression of SPRED1 by post transcriptional regulation.
  Evidence (PMID 29605672; Homo sapiens, HaCaT cell): Luciferase reporter assay showed that miR-31 mimics significantly repressed the luciferase activity of constructs containing Spred1 3'UTR elements

hsa-mir-126-5p (microRNA) represses the expression of SPRED1 by post transcriptional regulation.
  Evidence (PMID 18694565; Homo sapiens, HUVEC cell): MiR-126 strongly repressed expression of the Spred-1 3' UTR luciferase reporter

hsa-mir-132-3p (microRNA) represses the expression of SPRED1 by post transcriptional regulation.
  Evidence (PMID 25945589; Homo sapiens, HUVEC cell): We found that miR-132 can significantly suppress the luciferase activity of Spred1 -3'UTR at 25 nmol/l, compared with scramble control miRNAs.